V-type proton ATPase subunit D (gene ATP6V1D, UniProt Q9Y5K8, HMDBP04023, locus 14q23-q24.2); also called V-ATPase 28 kDa accessory protein, V-ATPase subunit D, Vacuolar proton pump subunit D

Organism: Homo sapiens
Type: enzyme
General function: Involved in ATPase activity, coupled to transmembrane movement of substances
Specific function: Subunit of the peripheral V1 complex of vacuolar ATPase. Vacuolar ATPase is responsible for acidifying a variety of intracellular compartments in eukaryotic cells, thus providing most of the energy required for transport processes in the vacuolar system
Domains: ATP-synt_D (PF01813)

Associated metabolites:
Adenosine triphosphate; ADP; Phosphate; Water

Gene Ontology:
Component: macromolecular complex; protein complex; proton-transporting two-sector atpase complex, catalytic domain
Function: ion transmembrane transporter activity; substrate-specific transmembrane transporter activity; cation transmembrane transporter activity; inorganic cation transmembrane transporter activity; monovalent inorganic cation transmembrane transporter activity; hydrogen ion transmembrane transporter activity; transmembrane transporter activity; proton-transporting atpase activity, rotational mechanism; active transmembrane transporter activity; primary active transmembrane transporter activity; p-p-bond-hydrolysis-driven transmembrane transporter activity; atpase activity, coupled to transmembrane movement of substances; transporter activity
Process: atp synthesis coupled proton transport; nucleotide metabolic process; nucleoside phosphate metabolic process; nucleobase, nucleoside and nucleotide metabolic process; nucleobase, nucleoside, nucleotide and nucleic acid metabolic process; cellular nitrogen compound metabolic process; nitrogen compound metabolic process; metabolic process; purine nucleoside triphosphate biosynthetic process; atp biosynthetic process; purine nucleotide metabolic process; purine nucleotide biosynthetic process; purine ribonucleoside triphosphate biosynthetic process

References:
PMID 14702039, PMID 15489334, PMID 10931946